mucorpepsin
KEGG ortholog K01386
EC: 3.4.23.23

## Functional classification
  KEGG Orthology (KO) > Brite Hierarchies > Protein families: metabolism > Peptidases and inhibitors
  Enzymes > 3. Hydrolases > 3.4  Acting on peptide bonds (peptidases) > 3.4.23  Aspartic endopeptidases > 3.4.23.23  mucorpepsin
  Peptidases and inhibitors > Aspartic peptidases > Family A1: pepsin family

## References
  Baudys M et al. Protein chemical characterization of Mucor pusillus aspartic proteinase. Amino acid sequence homology with the other aspartic proteinases, disulfide bond arrangement and site of carbohydrate attachment. FEBS Lett 235:271-4 (1988) PMID:3042459
